Increased, extracellular serotonin leads to Inhibition, Feeding
Key event relationship 3489, AOP-Wiki
Upstream event: Increased, extracellular serotonin
Downstream event: Inhibition, Feeding

Taxa (evidence): fish (high)
Life stages: All life stages (moderate)
Sex: Unspecific (high)

Part of:
- Inhibition, 5-hydroxytryptamine transporter (5-HTT; SERT) leads to Inhibition, Feeding (AOP 568)

Description:
Serotonin (5-HT) is a neurotransmitter with multiple classes of cellular receptors that regulates a variety of organism functions (for review see Barnes et al. 2021). Increased extracellular serotonin leads to increased stimulation of brain 5-HT1a, 5-HT2c receptors. Stimulation of brain serotonin 5-HT1a, 5-HT2c receptors leads to an anorexigenic response inhibiting feeding.

Evidence collection:
This Key Event Relationship was developed as part of an Environmental Protection Agency effort to represent putative AOPs from peer-reviewed literature which were heretofore unrepresented in the AOP-Wiki. McDonald (2017) focused on using an Adverse Outcome Pathway framework to examine inhibition of 5-hydroxytryptamine transporters in fish by selective serotonin reuptake inhibitor (SSRI) toxicants, to review known roles of serotonin receptors to explore mechanisms of action, and to determine toxicity endpoints. McDonald (2017) used the Read-Across Hypothesis, which postulates that pharmaceuticals will cause comparable effects in different taxa if the pathways and targets are evolutionarily and functionally conserved (Rand-Weaver et al. 2013), to link effects of serotonin pathways in fish and mammals.
Cited empirical studies are focused on increased extracellular serotonin levels, resulting increased stimulation of brain 5-HT1a, 5-HT2c receptors, and inhibition of feeding in fish, in support of development of AOP 568 for McDonald (2017) content.
Authors of KER 3489 did a further evaluation of published peer-reviewed literature to provide additional evidence in support of the key event relationship.

Biological plausibility:
Stimulation of brain 5-HT1a, 5-HT2c receptors by serotonin (5-HT) is often measured indirectly by use of antagonist compounds to block activation of receptors (methysergide for 5-HT1/5-HT2 in Ortega et al. 2013, 8-OH-DPAT for 5-HT1a in Perez-Maceira et al. 2014 and Perez-Maceria et al. 2016; MK212 for 5-HT2c in Perez-Maceira et al. 2014 and Perez-Maceria et al. 2016; WAY 161503 for 5-HT2c in Perez-Maceria et al. 2016). Often the relationship between increased levels of serotonin and increased simulation of serotonin receptors is assumed and focus placed on downstream effects of activation of serotonin pathways and/or behavior effects (ex. feeding), with more extensive study in laboratory mammals than fish (see Ramsteijn et al. 2020 for review of mammal studies). Empirical mammal studies show additional support for the mechanism of stimulation of brain 5-HT1a, 5-HT2c receptors by serotonin because of the evolutionarily and functionally conserved pathways modulated by the neurotransmitter serotonin.

Empirical evidence:
Species | Duration | Dose | Increased extracellular serotonin? | Inhibition feeding? | Summary | Citation
Rainbow trout (Oncorhynchus mykiss) | 2 hours | 1,10, 100 ng/g body weight serotonin, 200 ng/g body weight methysergide by intracerebroventricular injection. | yes | yes | Immature male and female fish injected with serotonin led to statistically significant decreased food intake by 10, 100 ng/g body weight serotonin; effect was blocked by injection of 5-HT1/5-HT2 receptor antagonist methysergide. | Ortega et al. (2013)
Rainbow trout (Oncorhynchus mykiss) | 24 hours | 30 ug/kg body weight 8-OH-DPAT, 60 ug/kg body weight MK212 by intracerebroventricular injection, 1 mg/kg body weight 8-OH-DPAT by intraperitoneal injection. | yes | yes | Immature fish injected with 5-HT1a receptor agonist 8-OH-DPAT led to statistically significant decreased food intake at 2 hours from 1 mg/kg body weight 8-OH-DPAT by intraperitoneal injection, and statistically significant decreased food intake at 4 hours from 30 ug/kg body weight 8-OH-DPAT by intracerebroventricular injection. Immature fish injected with 5-HT2c receptor agonist MK212 led to statistically significant decreased food intake at 2 and 4 hours from 60 ug/kg body weight MK212 by intracerebroventricular injection. | Perez-Maceira et al. (2014)
Rainbow trout (Oncorhynchus mykiss) | 2 hours | 30 ug/kg body weight 8-OH-DPAT, 60 ug/kg body weight MK212 by intracerebroventricular injection, 1 mg/kg body weight 8-OH-DPAT, 1 mg/kg body weight WAY 161503 by intraperitoneal injection. | yes | yes | Immature fish injected with 5-HT1a receptor agonist 8-OH-DPAT led to statistically significant decreased food intake at 2 hours from 1 mg/kg body weight 8-OH-DPAT by intraperitoneal injection and from 30 ug/kg body weight 8-OH-DPAT by intracerebroventricular injection. Immature fish injected with 5-HT2c receptor agonists led to statistically significant decreased food intake at 2 hours from 60 ug/kg body weight MK212 by intracerebroventricular injection and from 1 mg/kg body weight WAY 161503 by intraperitoneal injection. | Perez-Maceira et al. (2016)

Taxonomic applicability:
Life Stage: Applies to all life stages with developed brain and central nervous systems.
Sex: Applies to both males and females.
Taxonomic: Studied in fish, with similarities expected in laboratory mammals and humans due to evolutionary and functional conservation of serotonin-induced pathways.

References:
Barnes, N.M., Ahern, G.P., Becamel, C., Bockaert, J., Camilleri, M., Chaumont-Dubel, S., Claeysen, S., Cunningham, K.A., Fone, K.C., Gershon, M., Di Giovanni, G., Goodfellow, N.M., Halberstadt, A.L., Hartley, R.M., Hassaine, G., Herrick-Davis, K., Hovius, R., Lacivita, E., Lambe, E..K, Leopoldo, M., Levy, F.O., Lummis, S.C.R, Marin, P., Maroteaux, L., McCreary, A.C., Nelson, D.L., Neumaier, J.F., Newman-Tancredi, A., Nury, H., Roberts, A., Roth, B.L., Roumier, A., Sanger, G.J., Teitler, M., Sharp, T., Villalon, C.M., Vogel, H., Watts, S.W., and Hoyer, D. 2021. International Union of Basic and Clinical Pharmacology. CX. Classification of Receptors for 5-hydroxytryptamine; Pharmacology and Function. Pharmacological Reviews 73(1): 310-520.
McDonald, M.D. 2017. An AOP analysis of selective serotonin reuptake inhibitors (SSRIs) for fish. Comparative Biochemistry and Physiology, Part C-Toxicology and Pharmacology 197: 19–31.
Ortega, V.A., Lovejoy, D.A., and Bernier, N.J. 2013. Appetite-suppressing effects and interactions of centrally administered corticotropin-releasing factor, urotensin I and serotonin in rainbow trout (Oncorhynchus mykiss). Frontiers in Neuroscience 7: 196.
Perez-Maceira, J.J., Mancebo, M.J., and Aldegunde, M. 2014. The involvement of 5-HT-like receptors in the regulation of food intake in rainbow trout (Oncorhynchus mykiss). Comparative Biochemistry and Physiology, Part C-Toxicology and Pharmacology 161: 1–6.
Perez-Maceira, J.J., Otero-Rodino, C., Mancebo, M.J., Soengas, J.L., and Aldegunde, M. 2016. Food intake inhibition in rainbow trout induced by activation of serotonin 5‑HT2C receptors is associated with increases in POMC, CART and CRF mRNA abundance in hypothalamus. Comparative Biochemistry and Physiology, Part B-Biochemical Systems and Environmental Physiology 186(3): 313-321.
Ramsteijn A.S., Van de Wijer, L., Rando, J., van Luijk, J., Homberg, J.R., and Olivier, J.D.A. 2020. Perinatal selective serotonin reuptake inhibitor exposure and behavioral outcomes: A systematic review and meta-analyses of animal studies. Neuroscience and Biobehavior Reviews 114: 53–69.
NOTE: Italics indicate edits from John Frisch February 2025.